Reaction: beta-L-sorbopyranose 1-phosphate (MNXM148971) [side 1] + an [HPr]-L-histidine (MNXM162244) [side 1] = an [HPr protein]-Npi-phospho-L-histidine (MNXM162243) [side 1] + beta-L-sorbopyranose (MNXM44140) [side 2]
Mass and charge balanced. Transport between compartments.

The same reaction in each source database:
- MetaCyc: an [HPr protein]-Npi-phospho-L-histidine [inside] + beta-L-sorbopyranose [outside] => beta-L-sorbopyranose 1-phosphate [inside] + an [HPr]-L-histidine [inside]

Names: protein-N(pi)-phosphohistidine--L-sorbose phosphotransferase
EC numbers: 2.7.1.206 (protein-N(pi)-phosphohistidine--L-sorbose phosphotransferase)
Source identifiers: MetaCyc RXN-15178
MetaNetX MNXR119195
